A KEGG ortholog group

Functional classification:
* KEGG Orthology (KO) > Brite Hierarchies > Protein families: signaling and cellular processes > Transporters
* Transporters > Other transporters > Transmembrane electron carriers

The ortholog described above: polysulfide reductase chain B
KEGG ortholog K16293
Symbol: psrB

Cross-references:
* COG: COG0437
* TC: 5.A.3.5

References:
* Krafft T et al. The function of Wolinella succinogenes psr genes in electron transport with polysulphide as the terminal electron acceptor. Eur J Biochem 230:601-6 (1995) PMID:7607234
